MNXR183773: reaction in the MetaNetX namespace

Reaction: Crinine (MNXM11202) + Flavin (MNXM729101) + 2 H2O (WATER) = (4aR,10bS)-Normaritidine (MNXM163935) + Reduced flavin (MNXM728242) + O2 (MNXM735438)
Not balanced or not checked.
Compounds:
- Crinine (MNXM11202; chebi:31437), C16H17NO3, charge 0, SMILES O[C@H]1C=C[C@@]23CCN(CC4=CC5=C(C=C42)OCO5)[C@@H]3C1
- Flavin (MNXM729101; seedM:cpd11630), C12H9N4O2*, charge 0, SMILES [*]N1C2=CC(C)=C(C)C=C2N=C2C(=O)NC(=O)N=C21
- H2O (WATER; mnx:WATER), H2O, charge 0, SMILES [H]O[H]
- (4aR,10bS)-Normaritidine (MNXM163935; keggC:C21635), C16H19NO3, charge 0, SMILES COC1=CC2=C(C=C1O)CN1CC[C@]23C=C[C@H](O)C[C@@H]13
- Reduced flavin (MNXM728242; seedM:cpd21035), C12H11N4O2*, charge 0, SMILES [*]N1C2=CC(C)=C(C)C=C2NC2C(=O)NC(=O)N=C21
- O2 (MNXM735438; chebi:15379), O2, charge 0, SMILES O=O

The same reaction in each source database:
- ModelSEED rxn40965: O2 + Reduced flavin + (10bS, 4aR)-normaritidine = 2 H2O + H+ + Crinine + Flavin
